CEBPD: innate immunity interactions
Curated in InnateDB. Organism: Homo sapiens.

CEBPD physically associates with the ALOX5AP (FLAP) promoter (physical association; ALOX5AP DNA). electrophoretic mobility supershift assay, monocyte, peripheral blood, PMID 12571239